RHEA:53744: D-aminoacyl-tRNA deacylase (part 2 of 3)

Enzyme classification: EC 3.1.1.96, D-aminoacyl-tRNA deacylase
Equation: glycyl-tRNA(Ala) + H2O = tRNA(Ala) + glycine + H(+)
Left side:
- glycyl-tRNA(Ala): GENERIC:13640; reactive part 3'-glycyladenylyl group (CHEBI:78522)
- H2O [water]: CHEBI:15377; formula H2O, charge 0; SMILES O
Right side:
- tRNA(Ala): GENERIC:9657; reactive part AMP 3'-end residue (CHEBI:78442)
- glycine [glycine zwitterion]: CHEBI:57305; formula C2H5NO2, charge 0; SMILES [NH3+]CC(=O)[O-]
- H(+) [hydron]: CHEBI:15378; formula H, charge 1; SMILES [H+]
Reaction SMILES (left to right): *P(=O)([O-])OC[C@H]1O[C@@H](N2C=NC3=C(N)N=CN=C32)[C@H](O)[C@@H]1OC(=O)C[NH3+].[H]O[H]>>*P(=O)([O-])OC[C@H]1O[C@@H](N2C=NC3=C(N)N=CN=C32)[C@H](O)[C@@H]1O.[NH3+]CC(=O)[O-].[H+]
Status: approved, chemically balanced.
Gene Ontology function: GO:0106026 Gly-tRNA(Ala) deacylase activity

- Escherichia coli O81 (strain ED1a): dtd, D-aminoacyl-tRNA deacylase (B7N2M8; by sequence model)
- Escherichia coli O9:H4 (strain HS): dtd, D-aminoacyl-tRNA deacylase (A8A6Y8; by sequence model)
- Escherichia fergusonii (strain ATCC 35469 / DSM 13698 / CCUG 18766 / IAM 14443 / JCM 21226 / LMG 7866 / NBRC 102419 / NCTC 12128 / CDC 0568-73): dtd, D-aminoacyl-tRNA deacylase (B7LVG2; by sequence model)
- Exiguobacterium artemiae (strain DSM 17290 / CCUG 55495 / CIP 109462 / JCM 13490 / 255-15) (Exiguobacterium sibiricum): dtd, D-aminoacyl-tRNA deacylase (B1YJF9; by sequence model)
- Exiguobacterium sp. (strain ATCC BAA-1283 / AT1b): dtd, D-aminoacyl-tRNA deacylase (C4L533; by sequence model)
- Fervidobacterium nodosum (strain ATCC 35602 / DSM 5306 / Rt17-B1): dtd, D-aminoacyl-tRNA deacylase (A7HLZ9; by sequence model)
- Finegoldia magna (strain ATCC 29328 / DSM 20472 / WAL 2508) (Peptostreptococcus magnus): dtd, D-aminoacyl-tRNA deacylase (B0S1I7; by sequence model)
- Flavobacterium johnsoniae (strain ATCC 17061 / DSM 2064 / JCM 8514 / BCRC 14874 / CCUG 350202 / NBRC 14942 / NCIMB 11054 / UW101) (Cytophaga johnsonae): dtd, D-aminoacyl-tRNA deacylase (A5FMN0; by sequence model)
- Flavobacterium psychrophilum (strain ATCC 49511 / DSM 21280 / CIP 103535 / JIP02/86): dtd, D-aminoacyl-tRNA deacylase (A6GW89; by sequence model)
- Francisella philomiragia subsp. philomiragia (strain ATCC 25017 / CCUG 19701 / FSC 153 / O#319-036): dtd, D-aminoacyl-tRNA deacylase (B0TW90; by sequence model)
- Francisella tularensis subsp. holarctica (strain FTNF002-00 / FTA): dtd, D-aminoacyl-tRNA deacylase (A7N982; by sequence model)
- Francisella tularensis subsp. holarctica (strain LVS): dtd, D-aminoacyl-tRNA deacylase (Q2A5Z4; by sequence model)
- Francisella tularensis subsp. holarctica (strain OSU18): dtd, D-aminoacyl-tRNA deacylase (Q0BP79; by sequence model)
- Francisella tularensis subsp. novicida (strain ATCC 15482 / CCUG 33449 / U112): dtd, D-aminoacyl-tRNA deacylase (A0Q402; by sequence model)
- Francisella tularensis subsp. tularensis (strain WY96-3418): dtd, D-aminoacyl-tRNA deacylase (A4J0B0; by sequence model)
- Fusobacterium nucleatum subsp. nucleatum (strain ATCC 25586 / DSM 15643 / BCRC 10681 / CIP 101130 / JCM 8532 / KCTC 2640 / LMG 13131 / VPI 4355): dtd, D-aminoacyl-tRNA deacylase (Q8RGF0; by sequence model)
- Geobacillus kaustophilus (strain HTA426): dtd, D-aminoacyl-tRNA deacylase (Q5KWS4; by sequence model)
- Geobacillus sp. (strain WCH70): dtd, D-aminoacyl-tRNA deacylase (C5D512; by sequence model)
- Geobacillus thermodenitrificans (strain NG80-2): dtd, D-aminoacyl-tRNA deacylase (A4IR99; by sequence model)
- Geobacter metallireducens (strain ATCC 53774 / DSM 7210 / GS-15): dtd, D-aminoacyl-tRNA deacylase (Q39RA1; by sequence model)
- Geobacter sp. (strain M21): dtd, D-aminoacyl-tRNA deacylase (C6DYE1; by sequence model)
- Geobacter sulfurreducens (strain ATCC 51573 / DSM 12127 / PCA): dtd, D-aminoacyl-tRNA deacylase (Q74FT1; by sequence model)
- Geotalea daltonii (strain DSM 22248 / JCM 15807 / FRC-32) (Geobacter daltonii): dtd, D-aminoacyl-tRNA deacylase (B9M4M9; by sequence model)
- Geotalea uraniireducens (strain Rf4) (Geobacter uraniireducens): dtd, D-aminoacyl-tRNA deacylase (A5GC79; by sequence model)
- Glaesserella parasuis serovar 5 (strain SH0165) (Haemophilus parasuis): dtd, D-aminoacyl-tRNA deacylase (B8F6K3; by sequence model)
- Gloeothece citriformis (strain PCC 7424) (Cyanothece sp. (strain PCC 7424)): dtd, D-aminoacyl-tRNA deacylase (B7KKT8; by sequence model)
- Haemophilus ducreyi (strain 35000HP / ATCC 700724): dtd, D-aminoacyl-tRNA deacylase (Q7VN41; by sequence model)
- Haemophilus influenzae (strain 86-028NP): dtd, D-aminoacyl-tRNA deacylase (Q4QMP6; by sequence model)
- Haemophilus influenzae (strain ATCC 51907 / DSM 11121 / KW20 / Rd): dtd, D-aminoacyl-tRNA deacylase (P44814; by sequence model)
- Haemophilus influenzae (strain PittEE): dtd, D-aminoacyl-tRNA deacylase (A5UE61; by sequence model)
- Haemophilus influenzae (strain PittGG): dtd, D-aminoacyl-tRNA deacylase (A5UHF9; by sequence model)
- Hahella chejuensis (strain KCTC 2396): dtd, D-aminoacyl-tRNA deacylase (Q2SN53; by sequence model)
- Halalkalibacterium halodurans (strain ATCC BAA-125 / DSM 18197 / FERM 7344 / JCM 9153 / C-125) (Bacillus halodurans): dtd, D-aminoacyl-tRNA deacylase (Q9KDH0; by sequence model)
- Haloarcula marismortui (strain ATCC 43049 / DSM 3752 / JCM 8966 / VKM B-1809) (Halobacterium marismortui): dtdA, D-aminoacyl-tRNA deacylase (Q5V452; by sequence model)
- Halobacterium salinarum (strain ATCC 29341 / DSM 671 / R1): dtdA, D-aminoacyl-tRNA deacylase (B0R384; by sequence model)
- Halobacterium salinarum (strain ATCC 700922 / JCM 11081 / NRC-1) (Halobacterium halobium): dtdA, D-aminoacyl-tRNA deacylase (Q9HS70; by sequence model)
- Haloquadratum walsbyi (strain DSM 16790 / HBSQ001): dtdA, D-aminoacyl-tRNA deacylase (Q18KS1; by sequence model)
- Halorhodospira halophila (strain DSM 244 / SL1) (Ectothiorhodospira halophila (strain DSM 244 / SL1)): dtd, D-aminoacyl-tRNA deacylase (A1WW09; by sequence model)
- Halorubrum lacusprofundi (strain ATCC 49239 / DSM 5036 / JCM 8891 / ACAM 34): dtdA, D-aminoacyl-tRNA deacylase (B9LV23; by sequence model)
- Halothermothrix orenii (strain H 168 / OCM 544 / DSM 9562): dtd, D-aminoacyl-tRNA deacylase (B8CXE9; by sequence model)
- Heliobacterium modesticaldum (strain ATCC 51547 / Ice1): dtd, D-aminoacyl-tRNA deacylase (B0TF85; by sequence model)
- Herminiimonas arsenicoxydans: dtd, D-aminoacyl-tRNA deacylase (A4G1U1; by sequence model)
- Herpetosiphon aurantiacus (strain ATCC 23779 / DSM 785 / 114-95): dtd, D-aminoacyl-tRNA deacylase (A9B6D5; by sequence model)
- Histophilus somni (strain 129Pt) (Haemophilus somnus): dtd, D-aminoacyl-tRNA deacylase (Q0I2T9; by sequence model)
- Histophilus somni (strain 2336) (Haemophilus somnus): dtd, D-aminoacyl-tRNA deacylase (B0UTI6; by sequence model)
- Hydrogenovibrio crunogenus (strain DSM 25203 / XCL-2) (Thiomicrospira crunogena): dtd, D-aminoacyl-tRNA deacylase (Q31JB0; by sequence model)
- Hyperthermus butylicus (strain DSM 5456 / JCM 9403 / PLM1-5): dtdA, D-aminoacyl-tRNA deacylase (A2BKX3; by sequence model)
- Idiomarina loihiensis (strain ATCC BAA-735 / DSM 15497 / L2-TR): dtd, D-aminoacyl-tRNA deacylase (Q5QV32; by sequence model)
- Ignicoccus hospitalis (strain KIN4/I / DSM 18386 / JCM 14125): dtdA, D-aminoacyl-tRNA deacylase (A8ABM7; by sequence model)
- Jannaschia sp. (strain CCS1): dtd, D-aminoacyl-tRNA deacylase (Q28NX0; by sequence model)
- Janthinobacterium sp. (strain Marseille) (Minibacterium massiliensis): dtd, D-aminoacyl-tRNA deacylase (A6SUP6; by sequence model)
- Kineococcus radiotolerans (strain ATCC BAA-149 / DSM 14245 / SRS30216): dtd, D-aminoacyl-tRNA deacylase (A6W6D7; by sequence model)
- Klebsiella pneumoniae subsp. pneumoniae (strain ATCC 700721 / MGH 78578): dtd, D-aminoacyl-tRNA deacylase (A6TG77; by sequence model)
- Klebsiella variicola (strain 342) (Klebsiella pneumoniae): dtd, D-aminoacyl-tRNA deacylase (B5XZI4; by sequence model)
- Kluyveromyces lactis (strain ATCC 8585 / CBS 2359 / DSM 70799 / NBRC 1267 / NRRL Y-1140 / WM37) (Yeast) (Candida sphaerica): DTD1, D-aminoacyl-tRNA deacylase (Q6CRI9; by similarity)
- Kocuria rhizophila (strain ATCC 9341 / DSM 348 / NBRC 103217 / DC2201): dtd, D-aminoacyl-tRNA deacylase (B2GIA9; by sequence model)
- Korarchaeum cryptofilum (strain OPF8): dtdA, D-aminoacyl-tRNA deacylase (B1L7I3; by sequence model)
- Koribacter versatilis (strain Ellin345): dtd, D-aminoacyl-tRNA deacylase (Q1IHZ8; by sequence model)
- Kosmotoga olearia (strain ATCC BAA-1733 / DSM 21960 / TBF 19.5.1): dtd, D-aminoacyl-tRNA deacylase (C5CGW6; by sequence model)
- Lachnoclostridium phytofermentans (strain ATCC 700394 / DSM 18823 / ISDg) (Clostridium phytofermentans): dtd, D-aminoacyl-tRNA deacylase (A9KK74; by sequence model)
- Lachnospira eligens (strain ATCC 27750 / DSM 3376 / VPI C15-48 / C15-B4) (Eubacterium eligens): dtd, D-aminoacyl-tRNA deacylase (C4Z1C2; by sequence model)
- Lacticaseibacillus casei (strain BL23) (Lactobacillus casei): dtd, D-aminoacyl-tRNA deacylase (B3WEN3; by sequence model)
- Lacticaseibacillus paracasei (strain ATCC 334 / BCRC 17002 / CCUG 31169 / CIP 107868 / KCTC 3260 / NRRL B-441) (Lactobacillus paracasei): dtd, D-aminoacyl-tRNA deacylase (Q038Q9; by sequence model)
- Lactiplantibacillus plantarum (strain ATCC BAA-793 / NCIMB 8826 / WCFS1) (Lactobacillus plantarum): dtd, D-aminoacyl-tRNA deacylase (Q88VQ3; by sequence model)
- Lactobacillus acidophilus (strain ATCC 700396 / NCK56 / N2 / NCFM): dtd, D-aminoacyl-tRNA deacylase (Q5FKI6; by sequence model)
- Lactobacillus delbrueckii subsp. bulgaricus (strain ATCC 11842 / DSM 20081 / BCRC 10696 / JCM 1002 / NBRC 13953 / NCIMB 11778 / NCTC 12712 / WDCM 00102 / Lb 14): dtd, D-aminoacyl-tRNA deacylase (Q1GAH0; by sequence model)
- Lactobacillus delbrueckii subsp. bulgaricus (strain ATCC BAA-365 / Lb-18): dtd, D-aminoacyl-tRNA deacylase (Q04AV5; by sequence model)
- Lactobacillus gasseri (strain ATCC 33323 / DSM 20243 / BCRC 14619 / CIP 102991 / JCM 1131 / KCTC 3163 / NCIMB 11718 / NCTC 13722 / AM63): dtd, D-aminoacyl-tRNA deacylase (Q043X5; by sequence model)
- Lactobacillus helveticus (strain DPC 4571): dtd, D-aminoacyl-tRNA deacylase (A8YUZ8; by sequence model)
- Lactobacillus johnsonii (strain CNCM I-12250 / La1 / NCC 533): dtd, D-aminoacyl-tRNA deacylase (Q74IX3; by sequence model)
- Lactococcus lactis subsp. cremoris (strain MG1363): dtd, D-aminoacyl-tRNA deacylase (A2RHI6; by sequence model)
- Lactococcus lactis subsp. cremoris (strain SK11): dtd, D-aminoacyl-tRNA deacylase (Q033A2; by sequence model)
- Lactococcus lactis subsp. lactis (strain IL1403) (Streptococcus lactis): dtd, D-aminoacyl-tRNA deacylase (Q9CJ92; by sequence model)
- Laribacter hongkongensis (strain HLHK9): dtd, D-aminoacyl-tRNA deacylase (C1DAD5; by sequence model)
- Latilactobacillus sakei subsp. sakei (strain 23K) (Lactobacillus sakei subsp. sakei): dtd, D-aminoacyl-tRNA deacylase (Q38XN8; by sequence model)
- Legionella pneumophila (strain Corby): dtd, D-aminoacyl-tRNA deacylase (A5ID02; by sequence model)
- Legionella pneumophila (strain Lens): dtd, D-aminoacyl-tRNA deacylase (Q5WVK6; by sequence model)
- Legionella pneumophila (strain Paris): dtd, D-aminoacyl-tRNA deacylase (Q5X472; by sequence model)
- Legionella pneumophila subsp. pneumophila (strain Philadelphia 1 / ATCC 33152 / DSM 7513): dtd, D-aminoacyl-tRNA deacylase (Q5ZUF4; by sequence model)
- Leuconostoc citreum (strain KM20): dtd, D-aminoacyl-tRNA deacylase (B1MZI4; by sequence model)
- Leuconostoc mesenteroides subsp. mesenteroides (strain ATCC 8293 / DSM 20343 / BCRC 11652 / CCM 1803 / JCM 6124 / NCDO 523 / NBRC 100496 / NCIMB 8023 / NCTC 12954 / NRRL B-1118 / 37Y): dtd, D-aminoacyl-tRNA deacylase (Q03WG3; by sequence model)
- Levilactobacillus brevis (strain ATCC 367 / BCRC 12310 / CIP 105137 / JCM 1170 / LMG 11437 / NCIMB 947 / NCTC 947) (Lactobacillus brevis): dtd, D-aminoacyl-tRNA deacylase (Q03SF0; by sequence model)
- Ligilactobacillus salivarius (strain UCC118) (Lactobacillus salivarius): dtd, D-aminoacyl-tRNA deacylase (Q1WTX9; by sequence model)
- Limosilactobacillus fermentum (strain NBRC 3956 / LMG 18251) (Lactobacillus fermentum): dtd, D-aminoacyl-tRNA deacylase (B2GBW6; by sequence model)
- Limosilactobacillus reuteri (strain DSM 20016) (Lactobacillus reuteri): dtd, D-aminoacyl-tRNA deacylase (A5VJG2; by sequence model)
- Limosilactobacillus reuteri subsp. reuteri (strain JCM 1112) (Lactobacillus reuteri): dtd, D-aminoacyl-tRNA deacylase (B2G6X7; by sequence model)
- Listeria innocua serovar 6a (strain ATCC BAA-680 / CLIP 11262): dtd, D-aminoacyl-tRNA deacylase (Q92BJ1; by sequence model)
- Listeria monocytogenes serotype 4a (strain HCC23): dtd, D-aminoacyl-tRNA deacylase (B8DHM6; by sequence model)
- Listeria monocytogenes serotype 4b (strain CLIP80459): dtd, D-aminoacyl-tRNA deacylase (C1KVG9; by sequence model)
- Listeria monocytogenes serotype 4b (strain F2365): dtd, D-aminoacyl-tRNA deacylase (Q71ZE8; by sequence model)
- Listeria monocytogenes serovar 1/2a (strain ATCC BAA-679 / EGD-e): dtd, D-aminoacyl-tRNA deacylase (Q93RD9; by sequence model)
- Listeria welshimeri serovar 6b (strain ATCC 35897 / DSM 20650 / CCUG 15529 / CIP 8149 / NCTC 11857 / SLCC 5334 / V8): dtd, D-aminoacyl-tRNA deacylase (A0AIX1; by sequence model)
- Lysinibacillus sphaericus (strain C3-41): dtd, D-aminoacyl-tRNA deacylase (B1HV77; by sequence model)
- Macrococcoides caseolyticum (strain JCSC5402) (Macrococcus caseolyticus): dtd, D-aminoacyl-tRNA deacylase (B9E709; by sequence model)
- Magnetococcus marinus (strain ATCC BAA-1437 / JCM 17883 / MC-1): dtd, D-aminoacyl-tRNA deacylase (A0L7S8; by sequence model)
- Mannheimia succiniciproducens (strain KCTC 0769BP / MBEL55E): dtd, D-aminoacyl-tRNA deacylase (Q65WM2; by sequence model)
- Maridesulfovibrio salexigens (strain ATCC 14822 / DSM 2638 / NCIMB 8403 / VKM B-1763) (Desulfovibrio salexigens): dtd, D-aminoacyl-tRNA deacylase (C6BS14; by sequence model)
- Marinobacter nauticus (strain ATCC 700491 / DSM 11845 / VT8) (Marinobacter aquaeolei): dtd, D-aminoacyl-tRNA deacylase (A1TYQ0; by sequence model)
- Marinomonas sp. (strain MWYL1): dtd, D-aminoacyl-tRNA deacylase (A6VT94; by sequence model)
- Metallosphaera sedula (strain ATCC 51363 / DSM 5348 / JCM 9185 / NBRC 15509 / TH2): dtdA, D-aminoacyl-tRNA deacylase (A4YEU7; by sequence model)
- Methanocaldococcus jannaschii (strain ATCC 43067 / DSM 2661 / JAL-1 / JCM 10045 / NBRC 100440) (Methanococcus jannaschii): dtdA, D-aminoacyl-tRNA deacylase (Q57630; by sequence model)
- Methanococcoides burtonii (strain DSM 6242 / NBRC 107633 / OCM 468 / ACE-M): dtdA, D-aminoacyl-tRNA deacylase (Q12UQ4; by sequence model)
- Methanococcus aeolicus (strain ATCC BAA-1280 / DSM 17508 / OCM 812 / Nankai-3): dtdA, D-aminoacyl-tRNA deacylase (A6UUZ4; by sequence model)
- Methanococcus maripaludis (strain C5 / ATCC BAA-1333): dtdA, D-aminoacyl-tRNA deacylase (A4FY35; by sequence model)
- Methanococcus maripaludis (strain C7 / ATCC BAA-1331): dtdA, D-aminoacyl-tRNA deacylase (A6VFS5; by sequence model)
- Methanococcus maripaludis (strain DSM 14266 / JCM 13030 / NBRC 101832 / S2 / LL): dtdA, D-aminoacyl-tRNA deacylase (Q6LYK1; by sequence model)
- Methanococcus vannielii (strain ATCC 35089 / DSM 1224 / JCM 13029 / OCM 148 / SB): dtdA, D-aminoacyl-tRNA deacylase (A6UP03; by sequence model)
- Methanocorpusculum labreanum (strain ATCC 43576 / DSM 4855 / Z): dtdA, D-aminoacyl-tRNA deacylase (A2STU3; by sequence model)
- Methanoculleus marisnigri (strain ATCC 35101 / DSM 1498 / JR1): dtdA, D-aminoacyl-tRNA deacylase (A3CSJ1; by sequence model)
- Methanopyrus kandleri (strain AV19 / DSM 6324 / JCM 9639 / NBRC 100938): dtdA, D-aminoacyl-tRNA deacylase (P58851; by sequence model)
- Methanoregula boonei (strain DSM 21154 / JCM 14090 / 6A8): dtdA, D-aminoacyl-tRNA deacylase (A7IAL9; by sequence model)
- Methanosarcina acetivorans (strain ATCC 35395 / DSM 2834 / JCM 12185 / C2A): dtdA, D-aminoacyl-tRNA deacylase (P58850; by sequence model)
- Methanosarcina barkeri (strain Fusaro / DSM 804): dtdA, D-aminoacyl-tRNA deacylase (Q46AI3; by sequence model)
- Methanosarcina mazei (strain ATCC BAA-159 / DSM 3647 / Goe1 / Go1 / JCM 11833 / OCM 88) (Methanosarcina frisia): dtdA, D-aminoacyl-tRNA deacylase (Q8PS92; by sequence model)
- Methanosphaera stadtmanae (strain ATCC 43021 / DSM 3091 / JCM 11832 / MCB-3): dtd, D-aminoacyl-tRNA deacylase (Q2NG79; by sequence model)
- Methanosphaerula palustris (strain ATCC BAA-1556 / DSM 19958 / E1-9c): dtdA, D-aminoacyl-tRNA deacylase (B8GIX8; by sequence model)
- Methanospirillum hungatei JF-1 (strain ATCC 27890 / DSM 864 / NBRC 100397 / JF-1): dtdA, D-aminoacyl-tRNA deacylase (Q2FPX3; by sequence model)
- Methanothrix thermoacetophila (strain DSM 6194 / JCM 14653 / NBRC 101360 / PT) (Methanosaeta thermophila): dtdA, D-aminoacyl-tRNA deacylase (A0B5C3; by sequence model)
- Methylacidiphilum infernorum (isolate V4) (Methylokorus infernorum (strain V4)): dtd, D-aminoacyl-tRNA deacylase (B3DVT5; by sequence model)
- Methylibium petroleiphilum (strain ATCC BAA-1232 / LMG 22953 / PM1): dtd, D-aminoacyl-tRNA deacylase (A2SKK9; by sequence model)
- Methylococcus capsulatus (strain ATCC 33009 / NCIMB 11132 / Bath): dtd, D-aminoacyl-tRNA deacylase (Q607L6; by sequence model)
- Micrococcus luteus (strain ATCC 4698 / DSM 20030 / JCM 1464 / CCM 169 / CCUG 5858 / IAM 1056 / NBRC 3333 / NCIMB 9278 / NCTC 2665 / VKM Ac-2230) (Micrococcus lysodeikticus): dtd, D-aminoacyl-tRNA deacylase (C5CCH1; by sequence model)
- Moorella thermoacetica (strain ATCC 39073 / JCM 9320): dtd, D-aminoacyl-tRNA deacylase (Q2RHV8; by sequence model)
- Mycobacterium avium (strain 104): dtd, D-aminoacyl-tRNA deacylase (A0QGF1; by sequence model)
- Mycobacterium bovis (strain ATCC BAA-935 / AF2122/97): dtd, D-aminoacyl-tRNA deacylase (P63996; by sequence model)
- Mycobacterium bovis (strain BCG / Pasteur 1173P2): dtd, D-aminoacyl-tRNA deacylase (A1KJW2; by sequence model)
- Mycobacterium bovis (strain BCG / Tokyo 172 / ATCC 35737 / TMC 1019): dtd, D-aminoacyl-tRNA deacylase (C1APH7; by sequence model)
- Mycobacterium marinum (strain ATCC BAA-535 / M): dtd, D-aminoacyl-tRNA deacylase (B2HD97; by sequence model)
- Mycobacterium tuberculosis (strain ATCC 25177 / H37Ra): dtd, D-aminoacyl-tRNA deacylase (A5U3R6; by sequence model)
- Mycobacterium tuberculosis (strain ATCC 25618 / H37Rv): dtd, D-aminoacyl-tRNA deacylase (P9WNS9; by sequence model)
- Mycobacterium tuberculosis (strain CDC 1551 / Oshkosh): dtd, D-aminoacyl-tRNA deacylase (P9WNS8; by sequence model)
- Mycobacterium ulcerans (strain Agy99): dtd, D-aminoacyl-tRNA deacylase (A0PSA3; by sequence model)
- Mycobacteroides abscessus (strain ATCC 19977 / DSM 44196 / CCUG 20993 / CIP 104536 / JCM 13569 / NCTC 13031 / TMC 1543 / L948) (Mycobacterium abscessus): dtd, D-aminoacyl-tRNA deacylase (B1MIM7; by sequence model)
- Mycolicibacterium gilvum (strain PYR-GCK) (Mycobacterium gilvum (strain PYR-GCK)): dtd, D-aminoacyl-tRNA deacylase (A4T8S3; by sequence model)
- Mycolicibacterium paratuberculosis (strain ATCC BAA-968 / K-10) (Mycobacterium paratuberculosis): dtd, D-aminoacyl-tRNA deacylase (Q73ZI0; by sequence model)
- Mycolicibacterium smegmatis (strain ATCC 700084 / mc(2)155) (Mycobacterium smegmatis): dtd, D-aminoacyl-tRNA deacylase (A0R080; by sequence model)
- Mycolicibacterium vanbaalenii (strain DSM 7251 / JCM 13017 / BCRC 16820 / KCTC 9966 / NRRL B-24157 / PYR-1) (Mycobacterium vanbaalenii): dtd, D-aminoacyl-tRNA deacylase (A1TDH1; by sequence model)
- Myxococcus xanthus (strain DK1622): dtd, D-aminoacyl-tRNA deacylase (Q1DDE5; by sequence model)
- Natranaerobius thermophilus (strain ATCC BAA-1301 / DSM 18059 / JW/NM-WN-LF): dtd, D-aminoacyl-tRNA deacylase (B2A2F7; by sequence model)
- Natronomonas pharaonis (strain ATCC 35678 / DSM 2160 / CIP 103997 / JCM 8858 / NBRC 14720 / NCIMB 2260 / Gabara) (Halobacterium pharaonis): dtdA, D-aminoacyl-tRNA deacylase (Q3ITN8; by sequence model)
- Nautilia profundicola (strain ATCC BAA-1463 / DSM 18972 / AmH): dtd, D-aminoacyl-tRNA deacylase (B9L8Z4; by sequence model)
- Neisseria gonorrhoeae (strain ATCC 700825 / FA 1090): dtd, D-aminoacyl-tRNA deacylase (Q5F6A6; by sequence model)
- Neisseria gonorrhoeae (strain NCCP11945): dtd, D-aminoacyl-tRNA deacylase (B4RNL5; by sequence model)
- Neisseria meningitidis serogroup A / serotype 4A (strain DSM 15465 / Z2491): dtd, D-aminoacyl-tRNA deacylase (Q9JST7; by sequence model)
- Neisseria meningitidis serogroup B (strain ATCC BAA-335 / MC58): dtd, D-aminoacyl-tRNA deacylase (Q9K143; by sequence model)
- Neisseria meningitidis serogroup C / serotype 2a (strain ATCC 700532 / DSM 15464 / FAM18): dtd, D-aminoacyl-tRNA deacylase (A1KVT7; by sequence model)
- Nitratidesulfovibrio vulgaris (strain ATCC 29579 / DSM 644 / CCUG 34227 / NCIMB 8303 / VKM B-1760 / Hildenborough) (Desulfovibrio vulgaris): dtd, D-aminoacyl-tRNA deacylase (Q72C32; by sequence model)
- Nitratidesulfovibrio vulgaris (strain DP4) (Desulfovibrio vulgaris): dtd, D-aminoacyl-tRNA deacylase (A1VDX8; by sequence model)
- Nitratiruptor sp. (strain SB155-2): dtd, D-aminoacyl-tRNA deacylase (A6Q128; by sequence model)
- Nitrosococcus oceani (strain ATCC 19707 / BCRC 17464 / JCM 30415 / NCIMB 11848 / C-107): dtd, D-aminoacyl-tRNA deacylase (Q3JD71; by sequence model)
- Nocardia farcinica (strain IFM 10152): dtd, D-aminoacyl-tRNA deacylase (Q5Z1P0; by sequence model)
- Oceanobacillus iheyensis (strain DSM 14371 / CIP 107618 / JCM 11309 / KCTC 3954 / HTE831): dtd, D-aminoacyl-tRNA deacylase (Q8EPR6; by sequence model)
- Oenococcus oeni (strain ATCC BAA-331 / PSU-1): dtd, D-aminoacyl-tRNA deacylase (Q04HP9; by sequence model)
- Opitutus terrae (strain DSM 11246 / JCM 15787 / PB90-1): dtd, D-aminoacyl-tRNA deacylase (B1ZZ94; by sequence model)
- Parabacteroides distasonis (strain ATCC 8503 / DSM 20701 / CIP 104284 / JCM 5825 / NCTC 11152): dtd, D-aminoacyl-tRNA deacylase (A6LG62; by sequence model)
- Paraburkholderia phymatum (strain DSM 17167 / CIP 108236 / LMG 21445 / STM815) (Burkholderia phymatum): dtd, D-aminoacyl-tRNA deacylase (B2JGU7; by sequence model)
- Paraburkholderia phytofirmans (strain DSM 17436 / LMG 22146 / PsJN) (Burkholderia phytofirmans): dtd, D-aminoacyl-tRNA deacylase (B2SYK5; by sequence model)
- Paraburkholderia xenovorans (strain LB400): dtd, D-aminoacyl-tRNA deacylase (Q13UB7; by sequence model)
- Paracidovorax citrulli (strain AAC00-1) (Acidovorax citrulli): dtd, D-aminoacyl-tRNA deacylase (A1TUZ5; by sequence model)
- Paracoccus denitrificans (strain Pd 1222): dtd, D-aminoacyl-tRNA deacylase (A1B2U5; by sequence model)
- Pasteurella multocida (strain Pm70): dtd, D-aminoacyl-tRNA deacylase (Q9CKK0; by sequence model)
- Pectobacterium atrosepticum (strain SCRI 1043 / ATCC BAA-672) (Erwinia carotovora subsp. atroseptica): dtd, D-aminoacyl-tRNA deacylase (Q6DB68; by sequence model)
- Pectobacterium carotovorum subsp. carotovorum (strain PC1): dtd, D-aminoacyl-tRNA deacylase (C6DJD2; by sequence model)
- Pediococcus pentosaceus (strain ATCC 25745 / CCUG 21536 / LMG 10740 / 183-1w): dtd, D-aminoacyl-tRNA deacylase (Q03F48; by sequence model)
- Pelobacter propionicus (strain DSM 2379 / NBRC 103807 / OttBd1): dtd, D-aminoacyl-tRNA deacylase (A1ALA7; by sequence model)
- Pelotomaculum thermopropionicum (strain DSM 13744 / JCM 10971 / SI): dtd, D-aminoacyl-tRNA deacylase (A5D3E0; by sequence model)
- Persephonella marina (strain DSM 14350 / EX-H1): dtd, D-aminoacyl-tRNA deacylase (C0QT00; by sequence model)
- Petrotoga mobilis (strain DSM 10674 / SJ95): dtd, D-aminoacyl-tRNA deacylase (A9BIE9; by sequence model)
- Phocaeicola vulgatus (strain ATCC 8482 / DSM 1447 / JCM 5826 / CCUG 4940 / NBRC 14291 / NCTC 11154) (Bacteroides vulgatus): dtd, D-aminoacyl-tRNA deacylase (A6KZN7; by sequence model)
- Photobacterium profundum (strain SS9): dtd, D-aminoacyl-tRNA deacylase (Q6LLR9; by sequence model)
- Photorhabdus laumondii subsp. laumondii (strain DSM 15139 / CIP 105565 / TT01) (Photorhabdus luminescens subsp. laumondii): dtd, D-aminoacyl-tRNA deacylase (Q7N9S2; by sequence model)
- Picosynechococcus sp. (strain ATCC 27264 / PCC 7002 / PR-6) (Agmenellum quadruplicatum): dtd, D-aminoacyl-tRNA deacylase (B1XM75; by sequence model)
- Picrophilus torridus (strain ATCC 700027 / DSM 9790 / JCM 10055 / NBRC 100828 / KAW 2/3): dtdA, D-aminoacyl-tRNA deacylase (Q6L1F5; by sequence model)
- Polaromonas naphthalenivorans (strain CJ2): dtd, D-aminoacyl-tRNA deacylase (A1VJK0; by sequence model)
- Polaromonas sp. (strain JS666 / ATCC BAA-500): dtd, D-aminoacyl-tRNA deacylase (Q124Q1; by sequence model)
- Porphyromonas gingivalis (strain ATCC 33277 / DSM 20709 / CIP 103683 / JCM 12257 / NCTC 11834 / 2561): dtd, D-aminoacyl-tRNA deacylase (B2RM63; by sequence model)
- Porphyromonas gingivalis (strain ATCC BAA-308 / W83): dtd, D-aminoacyl-tRNA deacylase (Q7MTG7; by sequence model)
- Prosthecochloris aestuarii (strain DSM 271 / SK 413): dtd, D-aminoacyl-tRNA deacylase (B4S4I3; by sequence model)
- Proteus mirabilis (strain HI4320): dtd, D-aminoacyl-tRNA deacylase (B4EZB4; by sequence model)
- Protochlamydia amoebophila (strain UWE25): dtd, D-aminoacyl-tRNA deacylase (Q6MEB9; by sequence model)
- Pseudoalteromonas atlantica (strain T6c / ATCC BAA-1087): dtd, D-aminoacyl-tRNA deacylase (Q15NT8; by sequence model)
- Pseudoalteromonas translucida (strain TAC 125): dtd, D-aminoacyl-tRNA deacylase (Q3IJ42; by sequence model)
- Pseudomonas aeruginosa (strain ATCC 15692 / DSM 22644 / CIP 104116 / JCM 14847 / LMG 12228 / 1C / PRS 101 / PAO1): dtd, D-aminoacyl-tRNA deacylase (Q9HUA4; by sequence model)
- Pseudomonas aeruginosa (strain LESB58): dtd, D-aminoacyl-tRNA deacylase (B7V3H2; by sequence model)
- Pseudomonas aeruginosa (strain UCBPP-PA14): dtd, D-aminoacyl-tRNA deacylase (Q02ET8; by sequence model)
- Pseudomonas entomophila (strain DSM 28517 / CCUG 61470 / CECT 7985 / L48): dtd, D-aminoacyl-tRNA deacylase (Q1I3R4; by sequence model)
- Pseudomonas fluorescens (strain ATCC BAA-477 / NRRL B-23932 / Pf-5): dtd, D-aminoacyl-tRNA deacylase (Q4KJM7; by sequence model)
- Pseudomonas fluorescens (strain Pf0-1): dtd, D-aminoacyl-tRNA deacylase (Q3KJE0; by sequence model)
- Pseudomonas fluorescens (strain SBW25): dtd, D-aminoacyl-tRNA deacylase (C3K814; by sequence model)
- Pseudomonas paraeruginosa (strain DSM 24068 / PA7) (Pseudomonas aeruginosa (strain PA7)): dtd, D-aminoacyl-tRNA deacylase (A6VDK2; by sequence model)
